Organism: Methanosarcina barkeri (strain Fusaro / DSM 804)

Sub-pathway: D-glyceraldehyde 3-phosphate from glycerone phosphate
Step 1 of 1: Triosephosphate isomerase, gene tpiA (Mbar_A0934), UniProt Q46DY6, EC 5.3.1.1
  D-glyceraldehyde 3-phosphate = dihydroxyacetone phosphate [RHEA:18585]
  Location: Cytoplasm
  Evidence for the pathway: by sequence model

Sub-pathway: pyruvate from D-glyceraldehyde 3-phosphate
Step 1 of 5: Glyceraldehyde-3-phosphate dehydrogenase 1, gene gap1 (Mbar_A2189), UniProt Q46AH5, EC 1.2.1.59
  D-glyceraldehyde 3-phosphate + phosphate + NADP(+) = (2R)-3-phospho-glyceroyl phosphate + NADPH + H(+) [RHEA:10296]
  D-glyceraldehyde 3-phosphate + phosphate + NAD(+) = (2R)-3-phospho-glyceroyl phosphate + NADH + H(+) [RHEA:10300]
  Location: Cytoplasm
  Evidence for the pathway: by sequence model
Step 1 of 5: Glyceraldehyde-3-phosphate dehydrogenase 2, gene gap2 (Mbar_A3564), UniProt Q465K9, EC 1.2.1.59
  D-glyceraldehyde 3-phosphate + phosphate + NADP(+) = (2R)-3-phospho-glyceroyl phosphate + NADPH + H(+) [RHEA:10296]
  D-glyceraldehyde 3-phosphate + phosphate + NAD(+) = (2R)-3-phospho-glyceroyl phosphate + NADH + H(+) [RHEA:10300]
  Location: Cytoplasm
  Evidence for the pathway: by sequence model
Step 3 of 5: 2,3-bisphosphoglycerate-independent phosphoglycerate mutase, gene apgM (Mbar_A0860), UniProt Q46E58, EC 5.4.2.12
  (2R)-2-phosphoglycerate = (2R)-3-phosphoglycerate [RHEA:15901]
  Function: Catalyzes the interconversion of 2-phosphoglycerate and 3-phosphoglycerate.
  Evidence for the pathway: by sequence model
Step 3 of 5: 2,3-bisphosphoglycerate-independent phosphoglycerate mutase 1, gene gpmI1 (Mbar_A1223), UniProt Q46D52, EC 5.4.2.12
  (2R)-2-phosphoglycerate = (2R)-3-phosphoglycerate [RHEA:15901]
  Cofactors: Mn(2+)
  Evidence for the pathway: by sequence model
Step 3 of 5: 2,3-bisphosphoglycerate-independent phosphoglycerate mutase 2, gene gpmI2 (Mbar_A2222), UniProt Q46AE4, EC 5.4.2.12
  (2R)-2-phosphoglycerate = (2R)-3-phosphoglycerate [RHEA:15901]
  Cofactors: Mn(2+)
  Evidence for the pathway: by sequence model
Step 4 of 5: Enolase, gene eno (Mbar_A2850), UniProt Q468E2, EC 4.2.1.11
  (2R)-2-phosphoglycerate = phosphoenolpyruvate + H2O [RHEA:10164]
  Cofactors: Mg(2+)
  Location: Cytoplasm. Secreted. Cell surface
  Evidence for the pathway: by sequence model

Pathway: glycolysis (carbohydrate degradation) in Methanosarcina barkeri (strain Fusaro / DSM 804).
